PF1163A biosynthetic gene cluster (FunBGCs FBGC00771)

Organism: Penicillium sumatraense CBS 127363

Genes, in cluster order
- pfaA (BFT43997.1): polyketide synthase-nonribosomal peptide synthetase PfaA
- pfaB (BFT43998.1): DMATS-type prenyltransferase PfaB
- pfaC (BFT43999.1): trans-acting methyltransferase PfaC
- pfaD (BFT44000.1): short-chain dehydrogenase/reductase PfaD
- pfaE (BFT44001.1): 2OG-Fe(II)-dependent dioxygenase PfaE
- pfaF (BFT44002.1): globin-like oxygenase PfaF

References: PMID 39719272